Target: EDC3
Organism: Homo sapiens
Identifier: Q96F86
Protein name: Enhancer of mRNA-decapping protein 3

Regulation collected from pathway and interaction resources:
AKT1 (RAC-alpha serine/threonine-protein kinase) acts on EDC3 [HPRD, PhosphoSite, iPTMnet, phosphoELM; PMID 20051463]
Signalling regulators without a cited paper, each acts on EDC3: AKT2 [HPRD, PhosphoSite, iPTMnet, phosphoELM]
AR (Androgen receptor) regulates transcription of EDC3 [HTRIdb; PMID 20610535]
Phosphorylation at Ser161 by AKT2 [HPRD, PhosphoSite, phosphoELM]; AKT1 [HPRD, PhosphoSite, phosphoELM]
Binding partners, no direction known: ANXA10 [HuRI, IntAct; PMID 21516116, 25416956, 29892012, 31515488, 32296183]; DCP1A [HINT, HuRI, IntAct, SPIKE; PMID 16364915, 19966221, 26496610, 33961781, 35271311, 27107012, 32296183, 17145710]; DCP1B [HINT, HuRI, IntAct, SPIKE; PMID 16364915, 33961781, 35271311, 21516116, 25416956, 29892012, 17145710]; DDX6 [HINT, HPRD, HuRI, IntAct, SPIKE; PMID 16364915, 19285948, 26184334, 29510985, 31439631, 33961781, 35271311, 25416956, 29892012, 31515488, 32296183, 17145710]; EDC3 [HINT, HuRI, IntAct; PMID 18678652, 25416956, 29892012, 31515488, 32296183]; EDC4 [HINT, SPIKE; PMID 16364915, 33961781, 35271311, 17145710]; EFHC2 [HuRI, IntAct; PMID 25416956, 29892012, 32296183]; YWHAB [DOMINO, HINT, HPRD, IntAct, SPIKE; PMID 15324660, 17353931, 24255178, 35271311, 17145710]; YWHAG [DOMINO, HINT, HPRD, IntAct, SPIKE; PMID 15324660, 17353931, 33961781, 35271311, 36931259, 17145710]; YWHAQ [HINT, IntAct, SPIKE; PMID 17353931, 33961781, 17145710]; YWHAZ [HINT, IntAct, SPIKE; PMID 15161933, 17353931, 35271311, 17145710]; ZFP36 [HPRD, SPIKE; PMID 16364915, 17145710]

Intercellular roles and location: intracellular